EC 2.4.2.19, nicotinate-nucleotide diphosphorylase (carboxylating) (SABIO-RK enzyme)
Other names: nicotinate-D-ribonucleotide:diphosphate phospho-alpha-D-ribosyltransferase (carboxylating); quinolinate phosphoribosyltransferase (decarboxylating); quinolinic acid phosphoribosyltransferase; QAPRTase; NAD+ pyrophosphorylase; nicotinate mononucleotide pyrophosphorylase (carboxylating); quinolinic phosphoribosyltransferase
Class: Transferases > Glycosyltransferases > Pentosyltransferases

Reactions measured:
- CO2 + Diphosphate + Nicotinate D-ribonucleotide <-> 5-Phospho-alpha-D-ribose 1-diphosphate + Pyridine-2,3-dicarboxylate